L-isoleucine biosynthesis in Staphylococcus aureus (strain NCTC 8325 / PS 47)

Class: Amino-acid biosynthesis

Sub-pathway: 2-oxobutanoate from L-threonine
Step 1 of 1: L-threonine dehydratase biosynthetic IlvA, gene ilvA (SAOUHSC_02289), UniProt Q2FWJ9, EC 4.3.1.19
  L-threonine = 2-oxobutanoate + NH4(+) [RHEA:22108]
  Cofactors: pyridoxal 5'-phosphate

Sub-pathway: L-isoleucine from 2-oxobutanoate
Step 2 of 4: Ketol-acid reductoisomerase (NADP(+)), gene ilvC (SAOUHSC_02284), UniProt Q2FWK4, EC 1.1.1.86
  (2R)-2,3-dihydroxy-3-methylbutanoate + NADP(+) = (2S)-2-acetolactate + NADPH + H(+) [RHEA:22068]
  (2R,3R)-2,3-dihydroxy-3-methylpentanoate + NADP(+) = (S)-2-ethyl-2-hydroxy-3-oxobutanoate + NADPH + H(+) [RHEA:13493]
  Cofactors: Mg(2+)
  Function: Involved in the biosynthesis of branched-chain amino acids (BCAA). Catalyzes an alkyl-migration followed by a ketol-acid reduction of (S)-2-acetolactate (S2AL) to yield (R)-2,3-dihydroxy-isovalerate. In the isomerase reaction, S2AL is rearranged via a Mg-dependent methyl migration to produce 3-hydroxy-3-methyl-2-ketobutyrate (HMKB). In the reductase reaction, this 2-ketoacid undergoes a metal-dependent reduction by NADPH to yield (R)-2,3-dihydroxy-isovalerate.
  Evidence for the pathway: by sequence model
Step 3 of 4: Dihydroxy-acid dehydratase, gene ilvD (SAOUHSC_02281), UniProt Q2FWK7, EC 4.2.1.9
  (2R)-2,3-dihydroxy-3-methylbutanoate => 3-methyl-2-oxobutanoate + H2O [RHEA:24809]
  (2R,3R)-2,3-dihydroxy-3-methylpentanoate => (S)-3-methyl-2-oxopentanoate + H2O [RHEA:27694]
  Cofactors: [2Fe-2S] cluster, Mg(2+)
  Function: Functions in the biosynthesis of branched-chain amino acids. Catalyzes the dehydration of (2R,3R)-2,3-dihydroxy-3-methylpentanoate (2,3-dihydroxy-3-methylvalerate) into 2-oxo-3-methylpentanoate (2-oxo-3-methylvalerate) and of (2R)-2,3-dihydroxy-3-methylbutanoate (2,3-dihydroxyisovalerate) into 2-oxo-3-methylbutanoate (2-oxoisovalerate), the penultimate precursor to L-isoleucine and L-valine, respectively.
  Evidence for the pathway: by sequence model
